Drug: Naveglitazar (USAN/INN)
KEGG drug D08949

## Properties
* Formula: C25H26O6
* Exact mass: 422.1729
* Mol weight: 422.47

## Efficacy
* Antidiabetic, Peroxisome proliferator-activated receptor (PPAR) alpha agonist

## Targets
* NR1C1 (PPARA)

## Pathways of the targets
* PPAR signaling pathway (hsa03320)
* Glucagon signaling pathway (hsa04922)

## Class
* Antidiabetic agent
* DG01685  Insulin sensitizer
* DG01795  PPAR gamma agonist
* DG01732  Non-thiazolidinedione type PPAR agonist

## Classification
* Drug groups > Antidiabetic agent > DG01685  Insulin sensitizer > DG01795  PPAR gamma agonist > DG01732  Non-thiazolidinedione type PPAR agonist
* Target-based classification of drugs > Nuclear receptors > Thyroid hormone like receptors > Peroxisome proliferator-activated receptor (PPAR) > NR1C1 (PPARA)

## Comment
* Treatment of Type II diabetes and associated cardiovascular indications

## Cross-references
* CAS: 476436-68-7
* PubChem: 96025632
* ChEBI: 188591
* LigandBox: D08949
